Cerium
Homo sapiens, Comparative Toxicogenomics Database, MeSH D002563

Cerium results in decreased expression of mRNA:
- HIF1A, MTF1, NFE2L2, NFKB1, PPARG, TP53, XBP1 (PMID 35641671)

Cerium affects the expression of mRNA:
- AHR, ATF4, STAT1, STAT2 (PMID 35641671)

Interactions in context:
- Cerium inhibits the reaction [CACNA1G protein results in increased transport of Barium] (PMID 12163980)

Effects on cell and tissue processes:
- Cerium affects regulation of thyroid-stimulating hormone secretion, in Blood (PMID 31655275)
- Cerium affects thyroid hormone metabolic process, in Blood (PMID 31655275)
